Data on one enzyme class from the literature (BRENDA) (part 4 of 5)
Natural substrates and products in Danio rerio: 3 acetyl-CoA + 2 spermine -> 3 CoA + N1-acetylspermine + N1,N12-diacetylspermine [Lien 2013]; 3 acetyl-CoA + spermidine -> 3 CoA + N1,N4,N8-triacetylspermidine [Lien 2013]
Substrates and products in Danio rerio: acetyl-CoA + putrescine -> CoA + N1-acetylputrescine (poor substrate) [Lin 2010]; acetyl-CoA + spermidine -> CoA + N1-acetyl-spermidine (spermidine is preferred over spermine) [Lin 2010]; acetyl-CoA + spermine -> CoA + N1-acetylspermine (spermidine is preferred over spermine) [Lin 2010]; polyamine-dependent protein synthesis is only found in isozymes Ssat1b and Ssat1c, not in Ssat1a. Also only Ssat1b and Ssat1c, but not the polyamine-insensitive Ssat1a, are able to interact with integrin alpha9 and Hif-1alpha. Substrate preferences of the isoenzymes are different. Ssat1b has similar Km values for spermidine and spermine, while Ssat1a has a smaller Km toward spermidine and Ssat1c has a smaller Km for spermine. Ssat1a and Ssatb have a better kcat/Km value for spermidine than that for spermine [Lien 2013]
Cofactors in Danio rerio: acetyl-CoA [Lien 2013]
KM in Danio rerio: 0.055 mM for spermidine (pH 7.5, 25°C) [Lin 2010]; 0.182 mM for spermine (pH 7.5, 25°C) [Lin 2010]; 0.055 mM for spermine (isozyme ssat1a, pH and temperature not specified in the publication) [Lien 2013]; 0.09 mM for spermidine (isozyme ssat1b, pH and temperature not specified in the publication) [Lien 2013]; 0.091 mM for spermine (isozyme ssat1b, pH and temperature not specified in the publication) [Lien 2013]; 0.139 mM for spermine (isozyme ssat1c, pH and temperature not specified in the publication) [Lien 2013]; 0.182 mM for spermidine (isozyme ssat1a, pH and temperature not specified in the publication) [Lien 2013]; 0.232 mM for spermidine (isozyme ssat1c, pH and temperature not specified in the publication) [Lien 2013]
kcat/KM in Danio rerio: 1.5 mM-1 s-1 for spermidine (isozyme ssat1c, pH and temperature not specified in the publication) [Lien 2013]; 1.9 mM-1 s-1 for spermine (isozyme ssat1c, pH and temperature not specified in the publication) [Lien 2013]; 4.3 mM-1 s-1 for spermine (isozyme ssat1b, pH and temperature not specified in the publication) [Lien 2013]; 34.1 mM-1 s-1 for spermidine (isozyme ssat1b, pH and temperature not specified in the publication) [Lien 2013]; 62.4 mM-1 s-1 for spermine (isozyme ssat1a, pH and temperature not specified in the publication) [Lien 2013]; 122.2 mM-1 s-1 for spermidine (isozyme ssat1a, pH and temperature not specified in the publication) [Lien 2013]
Function in Danio rerio: evolution (phylogenetic analysis of ssat-like genes dividing the genes into 3 clusters, comparison of zebrafish and human gene sequences and regulation, overview. Zebrafish ssat1 homologues are paralogous genes which experience subfunctionalization in their function and regulation) [Lien 2013]; metabolism (spermidine/spermine N1-acetyltransferase 1 is a key enzyme in the polyamine interconversion pathway, which maintains polyamine homeostasis) [Lien 2013]; physiological function (Ssat1b and Ssat1c might not only be a polyamine metabolic enzyme but also simultaneously respond to polyamine levels and engage in cross-talk with other signaling pathways. They interact with a mammalian specific integrin alpha9 and Hif-1alpha, a key regulator of oxygen homeostasis in all metazoans) [Lien 2013]
Source tissue in Danio rerio: brain [Lien 2013]; eye [Lien 2013]; fin [Lien 2013]; gill [Lien 2013]; gut [Lien 2013]; heart [Lien 2013]; kidney [Lien 2013]; liver [Lien 2013]; genes ssat1a, ssat1b, and ssat1c ares ubiquitously expressed in fish tissues st different levels, expression patterns, overview [Lien 2013]; muscle [Lien 2013]; ovary [Lien 2013]; spleen [Lien 2013]; testis [Lien 2013]
Variants in Danio rerio: construction of a chimeric gene named ssat1a248b, as it contains nucleotides 1-248 of ssat1a and the remainder of ssat1b. Chimeric genes ssat1a332b, ssat1a374b, ssat1a453b, ssat1b248a, ssat1b332a, ssat1b389a, and ssat1b467a are also prepared in this manner [Lien 2013]
Temperature optimum in Danio rerio: 45 °C [Lin 2010]
Thermal stability in Danio rerio: 58.2 °C (melting temperature) [Lin 2010]; 85 °C (irreversible heat denaturing) [Lin 2010]
Cloning in Danio rerio: genes ssat1a, ssat1b, and ssat1c, sequence comparisons, expression profiles and phylogenetic analysis of ssat-like genes, translational regulatory mechanism analysis, recombinant expression of N-terminally GST- or His6-tagged enzymes in Escherichia coli strain BL21, recombinant expression of N-terminally GST- or His6-tagged enzymes in HEK-293T cells [Lien 2013]
Purification in Danio rerio: recombinant N-terminally GST- or His6-tagged enzymes from Escherichia coli strain BL21 by affinity chromatography [Lien 2013]
Application in Danio rerio: analysis (colorimetric assay for monitoring enzyme SSAT1 activity in zebrafish using a 412-nm absorption spectrum in the presence of Ellman's reagent. The method is cost-effective and simple and also applicable to detect the cellular enzyme activity) [Lin 2010]
Natural substrates and products in Ascaris suum: important function in the degradation of diamines of lower eukaryotes [Wittich 1989]; enzyme is involved in polyamine degradation and excretion of excessive polyamines, release of N-acetylputrescine, role in the control of polyamine concentrations [Wittich 1990]
Substrates and products in Ascaris suum: acetyl-CoA + 1,3-diaminopropane => CoA + N1-acetyl-1,3-diaminopropane [Wittich 1989]; acetyl-CoA + 1,5-diaminopentane => CoA + N1-acetyl-1,5-diaminopentane (cadaverine) [Wittich 1989]; acetyl-CoA + 1,6-diaminohexane => CoA + N1-acetyl-1,6-diaminohexane [Wittich 1989]; acetyl-CoA + putrescine -> CoA + N-acetylputrescine [Wittich 1989]; acetyl-CoA + putrescine => CoA + N-acetylputrescine [Wittich 1989]; acetyl-CoA + spermidine -> CoA + N1-acetylspermidine (very poor substrate, at 2-4% of the rate with putrescine) [Wittich 1989, Wittich 1990]; acetyl-CoA + spermine -> CoA + N1-acetylspermine (very poor substrate, at 2-4% of the rate with putrescine) [Wittich 1989, Wittich 1990]; acetyl-CoA + sym-norspermidine => CoA + N1-acetyl-sym-norspermidine [Wittich 1989]; acetyl-CoA + sym-norspermine => CoA + N1-acetyl-sym-norspermine (at a much lower rate than with sym-norspermidine) [Wittich 1989]; not: histone [Wittich 1989, Wittich 1990]; acetyl-CoA + 1,5-diaminopentane -> CoA + N1-acetyl-1,5-diaminopentane (at 39% of the rate with putrescine) [Wittich 1990]; acetyl-CoA + 1,6-diaminohexane -> CoA + N1-acetyl-1,6-diaminohexane (at 50% of the rate with putrescine) [Wittich 1990]; acetyl-CoA + histamine -> CoA + N-acetylhistamine (at about 30% of the rate with putrescine) [Wittich 1990]; acetyl-CoA + putrescine -> CoA + N-acetylputrescine (preference for putrescine) [Wittich 1990]; not: dopamine, serotonin [Wittich 1990]
Inhibitors (-) in Ascaris suum: not inhibited by CoA [Wittich 1989]; N-acetylputrescine (slight, competitive inhibition) [Wittich 1989]; Berenil (competitive with respect to putrescine, i.e. diminazene aceturate) [Wittich 1990]; Pentamidine (weak) [Wittich 1990]
Ki in Ascaris suum: 1.7 mM for N-acetylputrescine [Wittich 1989]; 0.0012 mM for Berenil [Wittich 1990]
KM in Ascaris suum: 0.0077 mM for acetyl-CoA [Wittich 1989]; 0.25 mM for putrescine [Wittich 1989, Wittich 1990]; 0.4 mM for 1,6-diaminohexane [Wittich 1989]; 1.25 mM for 1,3-diaminopropane [Wittich 1989]
Specific activity in Ascaris suum: 0.4314 µmol/min/mg [Wittich 1989]; 0.4 µmol/min/mg [Wittich 1990]
Localisation in Ascaris suum: cytosol [Wittich 1989]
Source tissue in Ascaris suum: ovary [Wittich 1989, Wittich 1990]; uterus [Wittich 1989, Wittich 1990]
Subunits in Ascaris suum: x * ? + x * 13000, catalytic subunit, at least 2 subunits, gel filtration of enzyme precipitated by (NH4)2SO4 [Wittich 1989]
Molecular weight in Ascaris suum: 13000 Da (x * ? + x * 13000, catalytic subunit, at least 2 subunits, gel filtration of enzyme precipitated by (NH4)2SO4) [Wittich 1989]; 38000-40000 Da (gel filtration) [Wittich 1989]
pH optimum in Ascaris suum: 7.7-7.9 [Wittich 1989]
pH range in Ascaris suum: 7.6-8 (high conversion rates in the range of) [Wittich 1989]
Temperature optimum in Ascaris suum: 37 °C (assay at) [Wittich 1989]
Thermal stability in Ascaris suum: 37 °C (half-life: above 1 h) [Wittich 1989]; 56 °C (half-life: less than 0.5 min) [Wittich 1989]
Stability in Ascaris suum: PMSF and Brij 35 are essential to prevent rapid loss of activity of the enzyme preparation [Wittich 1989]
Storage in Ascaris suum: -22°C, per month, 10-16% loss of activity [Wittich 1989]; 4°C, per day, 5-9% loss of activity [Wittich 1989]
Purification in Ascaris suum: 1027fold [Wittich 1989]; partial [Wittich 1989, Wittich 1990]
Natural substrates and products in Escherichia coli: 3 acetyl-CoA + spermidine -> 3 CoA + N1,N4,N8-triacetylspermidine [Niiyama 2013]; acetyl-CoA + spermidine -> CoA + N1-acetylspermidine [Filippova 2019, Sugiyama 2016, Hu 2018]
Substrates and products in Escherichia coli: spermine binding structure by X-ray diffraction scattering analysis, overview [Weigand 2016]; the enzyme does not acetylate RcsB in vitro [Hu 2018]
Cofactors in Escherichia coli: acetyl-CoA [Niiyama 2013]
Function in Escherichia coli: physiological function (a key enzyme that transfers the acetyl group from acetyl-CoA to either the N-1 or N-8 position of spermidine, thereby reducing the intracellular polyamine level) [Niiyama 2013]; metabolism (the enzyme acetylates and thus neutralizes toxic polyamines) [Hu 2018]; physiological function (the enzyme is a modulator of Escherichia coli transcription through its ability to interact with the transcription factor RcsB. The enzyme interacts with the DNA-binding domain of RcsB and this interaction might be responsible for enzyme-dependent inhibition of RcsB-dependent small RNA rprA transcription) [Hu 2018]
Variants in Escherichia coli: E33Q (the mutant shows greatly reduced enzyme activity compared to the wild type enzyme) [Sugiyama 2016]; E34Q (inactive) [Sugiyama 2016]; E37Q (inactive) [Sugiyama 2016]; E41Q (inactive) [Sugiyama 2016]; E55Q (the mutant shows greatly reduced enzyme activity compared to the wild type enzyme) [Sugiyama 2016]; E71Q (inactive) [Sugiyama 2016]; E74Q (the mutant shows greatly reduced enzyme activity compared to the wild type enzyme) [Sugiyama 2016]; E83Q (the mutant shows greatly reduced enzyme activity compared to the wild type enzyme) [Sugiyama 2016]; O85E (the mutant shows greatly reduced enzyme activity compared to the wild type enzyme) [Sugiyama 2016]; Q53A (the mutant shows greatly reduced enzyme activity compared to the wild type enzyme) [Sugiyama 2016]; R56A (inactive) [Sugiyama 2016]; W31A (inactive) [Sugiyama 2016]; Y133F (the mutant shows increased enzyme activity compared to the wild type enzyme) [Sugiyama 2016]
Subunits in Escherichia coli: dodecamer (12 * 21900, X-ray crystallography) [Filippova 2019]; dodecamer (X-ray crystallography, the dodecamer is organized as a hexamer of dimers) [Sugiyama 2016]
Molecular weight in Escherichia coli: 22000 Da [Niiyama 2013]; 26300 Da (calculated from amino acid sequence) [Filippova 2019]; 270000 Da (SEC-MALS analysis) [Filippova 2019]
Crystal structure in Escherichia coli: purified recombinant enzyme, sitting-drop vapour-diffusion method, mixing of 0.001 ml of 40 mg/ml protein in 10 mM HEPES-KOH pH 7.5, 50 mM CoA, 50 mM spermidine, 300 mM KCl, 0.1 mM EDTA, 6 mM 2-mercaptoethanol, 10% glycerol, 10 mM PMSF, 0.02% Brij-35, with 0.001 ml of reservoir solution containing 50 mM sodium cacodylate, pH 6.5, 9% w/v PEG 8000, 0.1 M calcium acetate, and equilibration against 0.5 ml reservoir solution, 20°C, a few days, X-ray diffraction structure determination and analysis at 2.5 A resolution [Niiyama 2013]; small angle X-ray scattering curves from two sets of a two-fold dilution series containing five sample dilutions of enzyme with and without presence of spermine [Weigand 2016]; sitting drop vapor diffusion method, using 0.2 M ammonium phosphate monobasic, 0.1 M Tris, 50% (w/v) 2-methyl-2,4-pentanediol, pH 8.5 [Filippova 2019]; in complex with spermidine and CoA, sitting drop vapor diffusion method, using 0.1 M Ca-acetate, 0.05 M Na-cacodylate pH 6.5, and 9% (w/v) PEG8000 [Sugiyama 2016]
Cloning in Escherichia coli: gene speG, recombinant enzyme expression in Escherichia coli strain BL21(DE3) [Niiyama 2013]; expressed in Escherichia coli BL21(DE3) cells [Filippova 2019, Sugiyama 2016]; expressed in Escherichia coli BL21(DE3)-magic cells [Hu 2018]
Purification in Escherichia coli: recombinant enzyme from Escherichia coli strain BL21(DE3) by anion exchange chromatography and concanavalin A affinity chromatography, followed by gel filtration [Niiyama 2013]; Ni-NTA column chromatography and Superdex S200 gel filtration [Filippova 2019, Hu 2018]
Reaction and mechanism in [Candida] boidinii: acetyl-CoA + an alkane-alpha,omega-diamine = CoA + an N-acetyldiamine (sequential mechanism) [Haywood 1985]
Natural substrates and products in [Candida] boidinii: acetyl-CoA + putrescine -> CoA + acetylputrescine (breakdown of spermidine and putrescine) [Haywood 1985]; acetyl-CoA + spermidine -> CoA + N1-acetylspermidine (breakdown of spermidine and putrescine, key agent in the supply of nitrogen to the cell) [Haywood 1985]
Substrates and products in [Candida] boidinii: acetyl-CoA + 1,3-diaminopropane -> CoA + N1-acetyl-1,3-diaminopropane [Haywood 1985]; acetyl-CoA + 1,5-diaminopentane -> CoA + N1-acetyl-1,5-diaminopentane [Haywood 1985]; acetyl-CoA + 1,7-diaminoheptane -> CoA + N1-acetyl-1,7-diaminoheptane [Haywood 1985]; acetyl-CoA + beta-phenylethylamine -> CoA + N-acetylphenylethylamine [Haywood 1985]; acetyl-CoA + histone -> CoA + N-acetylhistone [Haywood 1985]; acetyl-CoA + N-acetylputrescine -> CoA + N1,N4-diacetylputrescine [Haywood 1985]; acetyl-CoA + N1-acetylspermidine -> CoA + N1,N8-diacetylspermidine (low affinity) [Haywood 1985]; acetyl-CoA + N1-acetylspermine -> CoA + N1,N12-diacetylspermine [Haywood 1985]; acetyl-CoA + N8-acetylspermidine -> CoA + N1,N8-diacetylspermidine [Haywood 1985]; acetyl-CoA + putrescine -> CoA + N-acetylputrescine [Haywood 1985]; acetyl-CoA + spermidine -> CoA + N1-acetylspermidine (product: + N8-acetylspermidine, ratio N1 acetylspermidine:N8-acetylspermidine is 50:45) [Haywood 1985]; acetyl-CoA + spermine -> CoA + N1-acetylspermine [Haywood 1985]; acetyl-CoA + sym-norspermidine -> CoA + N1-acetyl-sym-norspermidine (identical with caldine) [Haywood 1985]; not: methylamine, dimethylamine, di-n-butylamine, L-lysine, benzylamine, semicarbazide, L-serine, glyoxylate, oxaloacetate, 4-aminobenzoate, 2-aminobenzoate [Haywood 1985]
Inhibitors (-) in [Candida] boidinii: Butan-2,3-dione (at 10 mM, in presence of borate buffer pH 9.0) [Haywood 1985]; N-ethylmaleimide [Haywood 1985]; p-chloromercuribenzoate [Haywood 1985]; Phenylglyoxal (at 10 mM, in bicarbonate buffer, pH 9.0) [Haywood 1985]
KM in [Candida] boidinii: 0.014 mM for acetyl-CoA (putrescine as cosubstrate) [Haywood 1985]; 0.26-0.44 mM for putrescine [Haywood 1985]; 0.27 mM for 1,3-diaminopropane [Haywood 1985]; 0.44 mM for 1,5-Diaminopentane [Haywood 1985]; 0.5 mM for sym-norspermidine [Haywood 1985]; 1.4 mM for N8-Acetylspermidine [Haywood 1985]; 1.59 mM for 1,7-Diaminoheptane [Haywood 1985]; 1.7 mM for spermine [Haywood 1985]; 2.4 mM for spermidine [Haywood 1985]; 2.4 mM for acetylputrescine [Haywood 1985]; 4.4 mM for N1-acetylspermidine [Haywood 1985]
Specific activity in [Candida] boidinii: 2.45 µmol/min/mg [Haywood 1985]
Localisation in [Candida] boidinii: mitochondrion [Haywood 1985]
pH optimum in [Candida] boidinii: 8.5-9 (putrescine) [Haywood 1985]; 9-9.5 (spermidine) [Haywood 1985]
Temperature optimum in [Candida] boidinii: 25 °C (assay at) [Haywood 1985]
pH stability in [Candida] boidinii: 7-7.5 (stability maximum, rapid fall on either side) [Haywood 1985]
Thermal stability in [Candida] boidinii: 35.5 °C (crude extract, half-life: 0.75 min) [Haywood 1985]
Stability in [Candida] boidinii: unstable enzyme, glycerol 10% v/v or bovine serum albumin, 5 mg/ml, partially stabilizes [Haywood 1985]
Storage in [Candida] boidinii: 25°C, glycerol 10% v/v or bovine serum albumin, 5 mg/ml, more than 22 h, stable [Haywood 1985]
Purification in [Candida] boidinii: 26fold, partial [Haywood 1985]
Substrates and products in Cryptosporidium parvum: acetyl-CoA + spermidine -> CoA + N1-acetylspermidine [Yarlett 2007]; acetyl-CoA + spermine -> CoA + N1-acetylspermine [Yarlett 2007]
Inhibitors (-) in Cryptosporidium parvum: BE-333 [Yarlett 2007]; CGC-11047 [Yarlett 2007]; CGC-11048 [Yarlett 2007]; CGC-11144 [Yarlett 2007]; CGC-11157 [Yarlett 2007]; CGC-11158 [Yarlett 2007]; CGC-11160 [Yarlett 2007]; CGC-11256 [Yarlett 2007]
Ki in Cryptosporidium parvum: 0.021 mM for CGC-11256 (pH 8.0) [Yarlett 2007]; 0.022 mM for CGC-11157 (pH 8.0) [Yarlett 2007]; 0.03 mM for CGC-11047 (pH 8.0) [Yarlett 2007]; 0.062 mM for CGC-11144 (pH 8.0) [Yarlett 2007]; 0.1 mM for CGC-11158 (pH 8.0) [Yarlett 2007]; 0.101 mM for CGC-11160 (pH 8.0) [Yarlett 2007]; 0.13 mM for CGC-11048 (pH 8.0) [Yarlett 2007]; 0.14 mM for BE-333 (pH 8.0) [Yarlett 2007]
KM in Cryptosporidium parvum: 0.011 mM for spermine (pH 8.0) [Yarlett 2007]; 0.05 mM for spermidine (pH 8.0) [Yarlett 2007]
kcat in Cryptosporidium parvum: 9 s-1 for spermine (pH 8.0) [Yarlett 2007]
Specific activity in Cryptosporidium parvum: 0.299 µmol/min/mg [Yarlett 2007]
Localisation in Cryptosporidium parvum: cytosol [Yarlett 2007]
Subunits in Cryptosporidium parvum: tetramer (4 * 18000, SDS-PAGE) [Yarlett 2007]; tetramer (4 * 27800, calculated from sequence) [Yarlett 2007]
Molecular weight in Cryptosporidium parvum: 18000 Da (4 * 18000, SDS-PAGE) [Yarlett 2007]; 27800 Da (4 * 27800, calculated from sequence) [Yarlett 2007]; 76000 Da (gel filtration) [Yarlett 2007]
Cloning in Cryptosporidium parvum: expression in Escherichia coli [Yarlett 2007]
Substrates and products in Streptomyces sp.: 3 acetyl-CoA + spermidine -> 3 CoA + N1,N4,N8-triacetylspermidine (spermidine is preferred over spermine) [Zhang 2012]; acetyl-CoA + D-glucosamine 6-phosphate -> CoA + N-acetyl-D-glucosamine 6-phosphate [Zhang 2012]; acetyl-CoA + poly-L-lysine -> CoA + acetyl-poly-L-lysine [Zhang 2012]; acetyl-CoA + spermine -> CoA + N1-acetylspermine (spermidine is preferred over spermine) [Zhang 2012]; no substrates: glycine, glutamate, aspartate, leucine, alanine or arginine [Zhang 2012]
KM in Streptomyces sp.: 0.056 mM for acetyl-CoA (pH 8.0, 30°C) [Zhang 2012]; 0.065 mM for spermidine (pH 8.0, 30°C) [Zhang 2012]; 0.215 mM for D-glucosamine 6-phosphate (pH 8.0, 30°C) [Zhang 2012]; 0.338 mM for spermine (pH 8.0, 30°C) [Zhang 2012]; 0.859 mM for poly-L-lysine (pH 8.0, 30°C) [Zhang 2012]
kcat in Streptomyces sp.: 0.858 s-1 for acetyl-CoA (pH 8.0, 30°C) [Zhang 2012]; 0.922 s-1 for spermidine (pH 8.0, 30°C) [Zhang 2012]; 1.358 s-1 for D-glucosamine 6-phosphate (pH 8.0, 30°C) [Zhang 2012]; 1.86 s-1 for spermine (pH 8.0, 30°C) [Zhang 2012]; 3.953 s-1 for poly-L-lysine (pH 8.0, 30°C) [Zhang 2012]
kcat/KM in Streptomyces sp.: 2.76 mM-1 s-1 for spermidine (pH 8.0, 30°C) [Zhang 2012]; 4.6 mM-1 s-1 for poly-L-lysine (pH 8.0, 30°C) [Zhang 2012]; 8.63 mM-1 s-1 for spermine (pH 8.0, 30°C) [Zhang 2012]; 13.17 mM-1 s-1 for acetyl-CoA (pH 8.0, 30°C) [Zhang 2012]; 24 mM-1 s-1 for D-glucosamine 6-phosphate (pH 8.0, 30°C) [Zhang 2012]
pH optimum in Streptomyces sp.: 7.5 [Zhang 2012]
pH range in Streptomyces sp.: 6 (about 50% of maximum activity) [Zhang 2012]
Temperature optimum in Streptomyces sp.: 28 °C [Zhang 2012]
Temperature range in Streptomyces sp.: 15 °C (about 50% of maximum activity) [Zhang 2012]
Crystal structure in Streptomyces sp.: molecular modeling of structure. Both spermidine and spermine should bind at unique position with high specificity [Zhang 2012]
Cloning in Streptomyces sp.: expression in Escherichia coli [Zhang 2012]
Natural substrates and products in Vibrio cholerae: 3 acetyl-CoA + 2 spermine -> 3 CoA + N1-acetylspermine + N1,N12-diacetylspermine [Filippova 2015a, Filippova 2015b]; 3 acetyl-CoA + spermidine -> 3 CoA + N1,N4,N8-triacetylspermidine [Filippova 2015a, Filippova 2015b]
Substrates and products in Vibrio cholerae: spermine and spermidine are the preferential substrates, no activity with cadaverine. Conformational differences between enzyme SpeG ligand-free and liganded structures, allosteric substrate binding site structure, overview [Filippova 2015a]; substrate-induced allosteric change of quaternary structure of spermidine N-acetyltransferase SpeG, overview [Filippova 2015b]
Cofactors in Vibrio cholerae: acetyl-CoA (cofactor-binding site structure, overview. The beta-bulge formed by the beta4 and beta5 parallel strands is where the pantotheine moiety of AcCoA is located in the active site, characteristic for members of the GNAT superfamily. The pantothenate moiety forms hydrogen bonds with two conserved residues Ile87 and Ile89) [Filippova 2015a]; acetyl-CoA [Filippova 2015b]
KM in Vibrio cholerae: allosteric substrate binding, polyamine allosteric site structure, complex enzyme behavior, it exhibits sigmoidal curves and substrate inhibition, bireactant random steady-state kinetic mechanism, detailed non-linear regression kinetic analysis, overview [Filippova 2015a]; allosteric substrate binding, bireactant random steady-state kinetic mechanism [Filippova 2015b]
Function in Vibrio cholerae: evolution (the enzyme is a member of the Gcn5-related N-acetyltransferase superfamily) [Filippova 2015a]; metabolism (the enzyme is involved in regulation of polyamine levels in bacteria during pathogenesis) [Filippova 2015a]; enzyme SpeG forms dodecamers in solution and in crystals, three-dimensional structure in several ligand-free and liganded structures, the enzyme occurs in open and closed conformations, overview. Conserved residue Tyr134 is proposed to function as the general acid to protonate the thiolate anion of CoA after transfer of the acetyl group to the substrate [Filippova 2015a]; physiological function (the enzyme catalyzes the initial step in the degradation of polyamines and is a critical enzyme for determining the polyamine concentrations in bacteria) [Filippova 2015a]; evolution (the enzyme is a member of the Gcn5-related N-acetyltransferase superfamily. The open and intermediate states of ligand-free enzyme have a unique open dodecameric ring. The SpeG dodecamer is asymmetric except for the one 2fold axis and is unlike any known dodecameric structure. The SpeG dodecamer is conserved in different bacterial species, structure analysis and comparisons, overview) [Filippova 2015b]; physiological function (enzyme SpeG has an allosteric polyamine-binding site and acetylating polyamines regulate their intracellular concentrations) [Filippova 2015b]
Subunits in Vibrio cholerae: dodecamer (three-dimensional structure in several ligand-free and ligand-bound structures, overview. The enzyme monomer has a mixed alpha/beta architecture) [Filippova 2015a]; the enzyme occurs in open and closed conformations [Filippova 2015a]; dodecamer (substrate-induced allosteric change of quaternary structure of spermidine N-acetyltransferase SpeG, overview. The enzyme possesses unique open dodecameric state exists in solution) [Filippova 2015b]
Molecular weight in Vibrio cholerae: 270000 Da (polyamine-bound enzyme, gel filtration and small-angle X-ray scattering analysis) [Filippova 2015a]; 220000-230000 Da (ligand-free enzyme, gel filtration and small-angle X-ray scattering analysis) [Filippova 2015b]; 250000 Da (polyamine-bound enzyme, gel filtration and small-angle X-ray scattering analysis) [Filippova 2015b]
Crystal structure in Vibrio cholerae: enzyme in ligand-free form or complxed with spermine or spermidine, and/or acetyl-CoA, X-ray diffraction structure determination and analysis at 1.85-2.83 A resolution, the enzyme occurs in open and closed conformations [Filippova 2015a]; purified enzyme, dodecameric structure in a ligand-free form in three different conformational states, open, intermediate and closed, sitting drop vapor diffusion method, for open state crystals: mixing of 400 nl of 10 mg/ml protein in 100 mM sodium chloride, 10 mM HEPES, pH 7.5, with 400 nl of reservoir solution containing 8% isopropanol and 0.1 M Tris-HCl, pH 8.5, for closed state crystals: mixing of 0.001 ml of 8.5 mg/ml protein in 500 mM sodium chloride, 5 mM 2-mercaptoethanol, 10 mM Tris-HCl, pH 8.3, with 0.001 ml of reservoir solution that contains 0.05 M ammonium sulfate, 0.1 M tri-sodium citrate and 15% polyethylene glycol 8000, and for intermediate state crystals: 0.001 ml of 8.5 mg/ml protein in 500 mM sodium chloride, 5 mM 2-mercaptoethanol, 10 mM Tris-HCl, pH 8.3, and 0.001 ml of reservoir solution containing 0.01 M calcium chloride, 20% methanol, and 0.1 M Tris-HCl, pH 8.5, 19°C, X-ray diffraction structure determination and analysis at 2.38-2.88 A reolution, molecular replacement. All structures are crystallized in C2 space group symmetry and contain six monomers in the asymmetric unit cell. Two hexamers related by crystallographic 2fold symmetry form the SpeG dodecamer. The open and intermediate states have a unique open dodecameric ring [Filippova 2015b]
Natural substrates and products in Cricetulus griseus: first enzyme in polyamine catabolism [Gerner 1993]
Substrates and products in Cricetulus griseus: acetyl-CoA + spermidine -> CoA + N1-acetylspermidine [Gerner 1993]; acetyl-CoA + spermine -> CoA + N1-acetylspermine [Gerner 1993]; acetyl-CoA + spermidine -> CoA + N1-acetyl-spermidine [McCloskey 2003]; acetyl-CoA + spermine -> CoA + N1-acetyl-spermine [McCloskey 2003]
Activators (+) in Cricetulus griseus: certain stresses induce enzyme by a spermidine-dependent post-transcriptional mechanism, e.g. heat shock, diethyldithiocarbamate and high levels of endogenous spermidine, alpha-difluoromethylornithine inhibits stress induction [Gerner 1993]; N1,N11-bis(ethyl)norspermine (polyamine analogue, about 300fold activation of wild-type enzyme, 4fold activation of mutant L156F, the compound highly stabilizes the wild-type enzyme preventing it from degradation, while the effect on degradation of the mutant enzyme is smaller) [McCloskey 2003]
KM in Cricetulus griseus: 0.0037 mM for spermine (pH 7.8, 30°C, recombinant wild-type enzyme) [McCloskey 2003]; 0.037 mM for spermine (pH 7.8, 30°C, recombinant mutant L156F enzyme) [McCloskey 2003]; 0.056 mM for spermidine (pH 7.8, 30°C, recombinant wild-type enzyme) [McCloskey 2003]; 0.3 mM for spermidine (pH 7.8, 30°C, recombinant mutant L156F enzyme) [McCloskey 2003]
kcat in Cricetulus griseus: 0.63 s-1 for spermidine (pH 7.8, 30°C, recombinant mutant L156F enzyme) [McCloskey 2003]; 0.63 s-1 for spermine (pH 7.8, 30°C, recombinant mutant L156F enzyme) [McCloskey 2003]; 5 s-1 for spermine (pH 7.8, 30°C, recombinant wild-type enzyme) [McCloskey 2003]; 8.7 s-1 for spermidine (pH 7.8, 30°C, recombinant wild-type enzyme) [McCloskey 2003]
Specific activity in Cricetulus griseus: 1.5 µmol/min/mg (purified recombinant mutant L156F) [McCloskey 2003]; 26 µmol/min/mg (purified recombinant wild-type enzyme) [McCloskey 2003]
Source tissue in Cricetulus griseus: CHO cell [Gerner 1993, McCloskey 2003]
Variants in Cricetulus griseus: L156F (mutant enzyme shows about 20fold reduced activity and over 70fold reduced activation by the polyamine analogue N1,N11-bis(ethyl)norspermine compared to the wild-type enzyme, expression of the mutant enzymes decreases cellular sensitivity to N1,N11-bis(ethyl)norspermine) [McCloskey 2003]
pH optimum in Cricetulus griseus: 7.8 (assay at) [McCloskey 2003]
Temperature optimum in Cricetulus griseus: 30 °C (assay at) [McCloskey 2003]
Stability in Cricetulus griseus: N1,N11-bis(ethyl)norspermine completely stabilizes the wild-type enzyme, which is degraded within 90 min in absence of N1,N11-bis(ethyl)norspermine, half-life: 22 min, half-life in presence of N1,N11-bis(ethyl)norspermine: 144 h, while for the mutant L156F half-life is 105 min and 154 min, respectively [McCloskey 2003]
Cloning in Cricetulus griseus: expression of the L156F mutant enzyme in C55.7Res cells, in vitro transcription and translation of His-tagged wild-type and mutant L156F enzymes [McCloskey 2003]
Purification in Cricetulus griseus: recombinant His-tagged wild-type and mutant L156F enzymes from in vitro transcription and translation [McCloskey 2003]

Enzyme: EC 2.3.1.57: diamine N-acetyltransferase.
Protein in Danio rerio: sat1a.2 (Q6GQM2) [Lin 2010]; sat1a.2 (Q6GQM2) (Ssat1; three homologous ssat1 genes, named ssat1a, ssat1b, and ssat1c) [Lien 2013]
Names used in Danio rerio: spermidine/spermine N1-acetyltransferase 1 [Lien 2013]; SSAT1 [Lien 2013]
Protein in Ascaris suum: female adults [Wittich 1989, Wittich 1990]
Protein in Escherichia coli: gene speG [Niiyama 2013]; speG (P0A951) [Weigand 2016, Filippova 2019, Hu 2018]; A0A0M3KKU5 [Sugiyama 2016]
Names used in Escherichia coli: SAT [Niiyama 2013, Sugiyama 2016]; spermidine acetyltransferase [Niiyama 2013, Sugiyama 2016, Hu 2018]; SpeG [Weigand 2016, Filippova 2019, Hu 2018]; spermidine N-acetyltransferase [Weigand 2016, Filippova 2019, Hu 2018]; spermidine/spermine N1-acetyltransferase [Sugiyama 2016]; SSAT [Sugiyama 2016]
Protein in [Candida] boidinii: CBS 5777 [Haywood 1985]
Protein in Cryptosporidium parvum: studied in [Yarlett 2007]
Names used in Cryptosporidium parvum: CpSSAT [Yarlett 2007]
Protein in Streptomyces sp.: ste27 (D2CFQ9) (putative) [Zhang 2012]
Names used in Streptomyces sp.: Ste27 [Zhang 2012]
Protein in Vibrio cholerae: speG (Q9KL03) (serotype O1, gene speG or VCA0947) [Filippova 2015a]; speG (Q9KL03) (serotype O1, gene speG) [Filippova 2015b]
Names used in Vibrio cholerae: SpeG [Filippova 2015a, Filippova 2015b]; spermidine N-acetyltransferase [Filippova 2015a, Filippova 2015b]; VCA0947 [Filippova 2015a]
Protein in Cricetulus griseus: studied in [Gerner 1993, McCloskey 2003]
Names used in Cricetulus griseus: spermidine/spermine N1-acetyltransferase [McCloskey 2003]

References:
[Haywood 1985] Haywood, G.W.; Large, P.J. The occurrence, subcellular localization and partial purification of diamine acetyltransferase in the yeast Candida boidinii grown on spermidine or putrescine as sole nitrogen source (1985), Eur. J. Biochem., 148, 277-283.
[Wittich 1989] Wittich, R.M.; Walter, R.D. A novel type of putrescine (diamine)-acetylating enzyme from the nematode Ascaris suum (1989), Biochem. J., 260, 265-269.
[Wittich 1990] Wittich, R.M.; Walter, R.D. Putrescine N-acetyltransferase in Onchocerca volvulus and Ascaris suum, an enzyme which is involved in polyamine degradation and release of N-acetylputrescine (1990), Mol. Biochem. Parasitol., 38, 13-18.
[Gerner 1993] Gerner, E.W.; Kurtts, T.A.; Fuller, D.J.M.; Casero, R.A., Jr. Stress induction of the spermidine/spermine N1-acetyltransferase by a post-transcriptional mechanism in mammalian cells (1993), Biochem. J., 294, 491-495.
[McCloskey 2003] McCloskey, D.E.; Pegg, A.E. Properties of the spermidine/spermine N1-acetyltransferase mutant L156F that decreases cellular sensitivity to the polyamine analogue N1,N11-bis(ethyl)norspermine (2003), J. Biol. Chem., 278, 13881-13887.
[Yarlett 2007] Yarlett, N.; Wu, G.; Waters, W.R.; Harp, J.A.; Wannemuehler, M.J.; Morada, M.; Athanasopoulos, D.; Martinez, M.P.; Upton, S.J.; Marton, L.J.; Frydman, B.J. Cryptosporidium parvum spermidine/spermine N1-acetyltransferase exhibits different characteristics from the host enzyme (2007), Mol. Biochem. Parasitol., 152, 170-180.
[Lin 2010] Lin, H.J.; Lien, Y.C.; Hsu, C.H. A high-throughput colorimetric assay to characterize the enzyme kinetic and cellular activity of spermidine/spermine N1-acetyltransferase 1 (2010), Anal. Biochem., 407, 226-232.
[Zhang 2012] Zhang, Y.; Zhou, J.; Chang, M.; Bai, L.; Shan, J.; Yao, C.; Jiang, R.; Guo, L.; Zhang, R.; Wu, J.; Li, Y. Characterization of and functional evidence for Ste27 of Streptomyces sp. 139 as a novel spermine/spermidine acetyltransferase (2012), Biochem. J., 443, 727-734.
[Niiyama 2013] Niiyama, M.; Sugiyama, S.; Hirose, M.; Ishikawa, S.; Tomitori, H.; Higashi, K.; Yamashita, T.; Adachi, H.; Takano, K.; Murakami, S.; Murata, M.; Inoue, T.; Mori, Y.; Kashiwagi, K.; Matsumura, H.; Igarashi, K. Expression, purification, crystallization and preliminary crystallographic analysis of spermidine acetyltransferase from Escherichia coli (2013), Acta Crystallogr. Sect. F, 69, 884-887.
[Weigand 2016] Weigand, S.; Filippova, E.V.; Kiryukhina, O.; Anderson, W.F. Small angle X-ray scattering data and structure factor fitting for the study of the quaternary structure of the spermidine N-acetyltransferase SpeG (2016), Data Brief, 6, 47-52.
[Filippova 2015a] Filippova, E.V.; Kuhn, M.L.; Osipiuk, J.; Kiryukhina, O.; Joachimiak, A.; Ballicora, M.A.; Anderson, W.F. A novel polyamine allosteric site of SpeG from Vibrio cholerae is revealed by its dodecameric structure (2015), J. Mol. Biol., 427, 1316-1334.
[Filippova 2015b] Filippova, E.V.; Weigand, S.; Osipiuk, J.; Kiryukhina, O.; Joachimiak, A.; Anderson, W.F. Substrate-induced allosteric change in the quaternary structure of the spermidine N-acetyltransferase SpeG (2015), J. Mol. Biol., 427, 3538-3553.
[Lien 2013] Lien, Y.C.; Ou, T.Y.; Lin, Y.T.; Kuo, P.C.; Lin, H.J. Duplication and diversification of the spermidine/spermine N1-acetyltransferase 1 genes in zebrafish (2013), PLoS ONE, 8, e54017.
[Filippova 2019] Filippova, E.V.; Weigand, S.; Kiryukhina, O.; Wolfe, A.J.; Anderson, W.F. Analysis of crystalline and solution states of ligand-free spermidine N-acetyltransferase (SpeG) from Escherichia coli (2019), Acta Crystallogr. Sect. D, 75, 545-553 .
[Sugiyama 2016] Sugiyama, S.; Ishikawa, S.; Tomitori, H.; Niiyama, M.; Hirose, M.; Miyazaki, Y.; Higashi, K.; Murata, M.; Adachi, H.; Takano, K.; Murakami, S.; Inoue, T.; Mori, Y.; Kashiwagi, K.; Igarashi, K.; Matsumura, H. Molecular mechanism underlying promiscuous polyamine recognition by spermidine acetyltransferase (2016), Int. J. Biochem. Cell Biol., 76, 87-97 .
[Hu 2018] Hu, L.I.; Filippova, E.V.; Dang, J.; Pshenychnyi, S.; Ruan, J.; Kiryukhina, O.; Anderson, W.F.; Kuhn, M.L.; Wolfe, A.J. The spermidine acetyltransferase SpeG regulates transcription of the small RNA rprA (2018), PLoS ONE, 13, e0207563 .